MNXR199099: 6-deoxoteasterone,[reduced NADPH-hemoprotein reductase]:oxygen 3-oxidoreductase

Reaction: [Reduced NADPH---hemoprotein reductase] (MNXM728239) + 6-Deoxoteasterone (MNXM735213) + O2 (MNXM735438) = [Oxidized NADPH---hemoprotein reductase] (MNXM729103) + 3-Dehydro-6-deoxoteasterone (MNXM732214) + 2 H2O (WATER)
Not balanced or not checked.
EC numbers: 1.14.19.79 (3beta,22alpha-dihydroxysteroid 3-dehydrogenase)

The same reaction in each source database:
- KEGG R12965 (6-deoxoteasterone,[reduced NADPH-hemoprotein reductase]:oxygen 3-oxidoreductase): 6-Deoxoteasterone + [Reduced NADPH---hemoprotein reductase] + Oxygen <=> 3-Dehydro-6-deoxoteasterone + [Oxidized NADPH---hemoprotein reductase] + 2 H2O
